3-amino-5-hydroxybenzoyl-[rifamycin PKS] (cpd48589) in ModelSEED biochemistry

formula C21H31N4O10PR2S, charge 0; SMILES *[NH2+][C@@H](COP(=O)([O-])OCC(C)(C)[C@@H](O)C(=O)NCCC(=O)NCCSC(=O)c1cc(N)cc(O)c1)C(*)=O

MetaCyc Amino-Hydroxybenzoyl-Rifamycin-PKS

Formed in:
- ATP + AHBA + Polyketide-ACP-Proteins <=> PPi + AMP + 3-amino-5-hydroxybenzoyl-[rifamycin PKS] (rxn58057)
Consumed in:
- NADPH + 4 H+ + Malonyl-CoA + 2 D-methylmalonyl-CoA + 3-amino-5-hydroxybenzoyl-[rifamycin PKS] <=> NADP + 3 CoA + 3 CO2 + Rifamycin-Tetraketide-Acps (rxn58166)